dauca-4,7-diene (cpd39019) in ModelSEED biochemistry

formula C15H24, charge 0; SMILES CC1=CC[C@@H]2C(=C(C)C)CC[C@@]2(C)CC1; InChIKey BHSLMCXELUOVBY-HUUCEWRRSA-N

Synonyms: (3aR,8aS)-3a,6-dimethyl-1-(propan-2-ylidene)-1,2,3,3a,4,5,8,8a-octahydroazulene

ChEBI 155906

Formed in:
- Farnesyldiphosphate => PPi + dauca-4,7-diene (rxn55781)
Consumed in:
- 3 O2 + dauca-4,7-diene + 3 reduced [NADPH--hemoprotein reductase] <=> 4 H2O + 4 H+ + asperaculane D + 3 oxidized [NADPH--hemoprotein reductase] (rxn55782)